Thermodynamics of the reactions of glutamate-ammonia ligase (EC 6.3.1.2), NIST TECRDB

ATP(aq) + L-glutamate(aq) + ammonia(aq) = ADP(aq) + phosphate(aq) + L-glutamine(aq)
  Varner J.E.; Webster G.C.; Plant Physiol.; 30 393 (1955). Method: chromatography and radioactivity. Buffer: Tris (0.045 mol dm-3).
  - K' 1700, T 308.15 K, pH 7.4, rating C
ATP(aq) + L-glutamate(aq) + ammonia(aq) = ADP(aq) + phosphate(aq) + L-glutamine(aq)
  Levintow L.; Meister A.; J. Biol. Chem.; 209 265 (1954). Method: chemical analysis and enzymatic assay. Buffer: imidazole (0.1 mol dm-3) or Tris (0.1 mol dm-3).
  - K' 1800, T 295.15 K, pH 7, rating A
  - K' 400, T 310.15 K, pH 6, rating A
  - K' 1233, T 310.15 K, pH 7, rating A
  - K' 3000, T 310.15 K, pH 7.9, rating A
ATP(aq) + L-glutamate(aq) + ammonia(aq) = ADP(aq) + phosphate(aq) + L-glutamine(aq)
  Rosing J.; Slater E.C.; Biochim. Biophys. Acta; 267 275 (1972). Method: enzymatic assay and chemical analysis. Buffer: Tris (0.10 mol dm-3).
  - K' 270, T 310.15 K, pH 7, pMg 1.3, I 0.3 M, rating A
  - K' 831, T 310.15 K, pH 7.58, pMg 2.01, I 0.17 M, rating A
  - K' 668, T 310.15 K, pH 7.5, pMg 1.31, I 0.21 M, rating A
  - K' 162, T 310.15 K, pH 6.6, pMg 1.3, I 0.2 M, rating A
  - K' 280, T 310.15 K, pH 7.1, pMg 1.97, I 0.22 M, rating A